Gallopamil hydrochloride (JAN)
KEGG drug D01969

[Properties]
  Formula: C28H40N2O5. HCl
  Exact mass: 520.2704
  Mol weight: 521.09

[Efficacy]
  Vasodilator, Calcium channel blocker

[Targets]
  CACNA1-L

[Pathways of the targets]
  Calcium signaling pathway (hsa04020)
  Cardiac muscle contraction (hsa04260)
  Adrenergic signaling in cardiomyocytes (hsa04261)
  Vascular smooth muscle contraction (hsa04270)

[Interactions]
  Drug interaction

[Class]
  Cardiovascular agent
  DG01575  Calcium channel blocker
  DG01496  Calcium channel L type blocker
  DG01653  Antiarrhythmics
  DG01807  Phenylalkylamine derivative

[Classification]
  Anatomical Therapeutic Chemical (ATC) classification > C CARDIOVASCULAR SYSTEM > C08 CALCIUM CHANNEL BLOCKERS > C08D SELECTIVE CALCIUM CHANNEL BLOCKERS WITH DIRECT CARDIAC EFFECTS > C08DA Phenylalkylamine derivatives > C08DA02 Gallopamil
  Drug groups > Cardiovascular agent > DG01575  Calcium channel blocker > DG01496  Calcium channel L type blocker > DG00330  Gallopamil
  Drug groups > Cardiovascular agent > DG01653  Antiarrhythmics > DG01807  Phenylalkylamine derivative > DG00330  Gallopamil
  Target-based classification of drugs > Ion channels > Voltage-gated ion channels > Calcium channels > CACNA1-L

[Comment]
  Phenylalkylamine derivative
  ATC code: C08DA02
  Chemical structure group: DG00330

[Cross-references]
  CAS: 16662-46-7
  PubChem: 7849031
  LigandBox: D01969
  NIKKAJI: J321.131B
